Organism: Homo sapiens

Regulation collected from pathway and interaction resources:
- SP1 (Transcription factor Sp1) induces transcription of [this gene product] [ExTRI, RegNetwork, TRED, TRRUST, DoRothEA confidence A; PMID 14711820, 15247906]
- AR (Androgen receptor) regulates transcription of [this gene product] [HTRIdb; PMID 20610535]
- NR3C1 (Glucocorticoid receptor) represses transcription of [this gene product] [ExTRI, GEREDB, NTNU.Curated; PMID 20428779]

Intercellular roles and location: intracellular, receptor

Target: ALOX15B
Identifier: O15296
Protein name: Polyunsaturated fatty acid lipoxygenase ALOX15B